Automatic matches of the figure's words to Homo sapiens gene names (unchecked): ALPL, TMUB1, SPINK1, EMP1, CPO, CPOX

Caption: Chlorpyrifos degradation pathway—adapted and re-drawn from [346]
Paper: Microbiology and Biochemistry of Pesticides Biodegradation. José Roberto Guerrero Ramírez, et al. Int J Mol Sci. 2023 Nov;24(21). PMC10649977, F11
Pathway figure: Microbiology and Biochemistry of Pesticides Biodegradation
